EXL4, extracellular lipase 4 (Arabidopsis thaliana)
===================================================

Lipid-related gene in the LIPID MAPS Proteome Database (LMP010341). Gene ID 843924. UniProt Q0WUV7.

Synonyms: extracellular lipase 4; T4O12.250; T4O12_250
Alternate names: extracellular lipase 4
EC Number: 3.1.1.-
Summary: member of Lipase proteins
Disruption Phenotype: Reduced pollen fertility. Pollen grain exhibit a partial formation of coat and impaired water absorption and germination capacities. {ECO:0000269 Ref.7}.
Function: Required for the formation of pollen coats and male fertility. {ECO:0000269 Ref.7}.
Similarity: Belongs to the 'GDSL' lipolytic enzyme family. {ECO:0000305}.
Subcellular Location: Secreted, extracellular space, extracellular matrix, pollen coat {ECO:0000269 PubMed:11431566, ECO:0000269 Ref.7}. Note=Localized in small granules in the tapetal cells.
Tissue Specificity: Flower buds and pollen. {ECO:0000269 PubMed:11431566}.
BioCyc pathways: triacylglycerol degradation
GO function: lipase activity (ISS)
GO process: lipid catabolic process (IEA)
GO component: proteinaceous extracellular matrix (IEA)
Domains: Lipase, GDSL; Lipase, GDSL, active site